Automatic matches of the figure's words to Homo sapiens gene names (unchecked): NOTCH1, RBL1, PROM1, RELB, TCF3, TP63, IGHM, KRT10, FOS, TAF4B, MDM2

Paper: PMC4419202
Pathway figure: Upstream analysis focused on transcription factors after Foxa1 knockout in female bladders
